Type: microRNA
Organism: Homo sapiens

Targets:
[this microRNA] represses the expression of XIAP by post transcriptional regulation. PMID 29731888

Regulator: hsa-mir-149-5p
Identifier: URS00001C770D_9606